Compound: Isopiperitenone
KEGG compound C02289

Properties
- Formula: C10H14O
- Exact mass: 150.1045
- Mol weight: 150.22

Reactions
- Isopiperitenone <=> Piperitenone (R03782, EC 5.3.3.11)

Classification
- Lipids > PR  Prenol lipids > PR01 Isoprenoids > PR0102 C10 isoprenoids (monoterpenes) > PR010209 Menthane monoterpenoids
- Phytochemical compounds > Terpenoids > Monoterpenoids (C10) > Cyclic monoterpenes

Cross-references
- CAS: 529-01-1
- PubChem: 5345
- ChEBI: 6041
- KNApSAcK: C00010890
- J-GLOBAL: J37.660D
